# Prkcd, protein kinase C, delta (Mus musculus)

Lipid-related gene in the LIPID MAPS Proteome Database (LMP001139). Gene ID 18753. UniProt P28867.

Synonyms: AI385711; D14Ertd420e; PKC[d]; PKCdelta; Pkcd
Alternate names: protein kinase C delta type; nPKC-delta; protein kinase C[d]; protein kinase C, delta V; protein kinase C, delta IV; tyrosine-protein kinase PRKCD; protein kinase C delta variant IX
Map Location: 14 B 14 18.82 cM
EC Number: 2.7.11.13
Catalytic Activity: ATP + a protein = ADP + a phosphoprotein.
Catalytic Activity: ATP + a [protein]-L-tyrosine = ADP + a [protein]-L-tyrosine phosphate. {ECO:0000255 PROSITE- ProRule:PRU10027}.
Disruption Phenotype: Mice are viable up to 1 year despite detection of auto-immune disease in these animals. They exhibit glomerulonephritis, splenomegaly and lymphadenopathy associated with B-cell expansion and defective B-cell tolerance to self- antigen. {ECO:0000269 PubMed:11976687}.
Enzyme Regulation: Novel PKCs (PRKCD, PRKCE, PRKCH and PRKCQ) are calcium-insensitive, but activated by diacylglycerol (DAG) and phosphatidylserine. Three specific sites; Thr-505 (activation loop of the kinase domain), Ser-643 (turn motif) and Ser-662 (hydrophobic region), need to be phosphorylated for its full activation. Activated by caspase-3 (CASP3) cleavage during apoptosis. After cleavage, the pseudosubstrate motif in the regulatory subunit is released from the substrate recognition site of the catalytic subunit, which enables PRKCD to become constitutively activated. The catalytic subunit which displays properties of a sphingosine-dependent protein kinase is activated by D-erythro-sphingosine (Sph) or N,N-dimethyl-D- erythrosphingosine (DMS) or N,N,N-trimethyl-D-erythrosphingosine (TMS), but not by ceramide or Sph-1-P and is strongly inhibited by phosphatidylserine (By similarity). {ECO:0000250}.
Function: Calcium-independent, phospholipid- and diacylglycerol (DAG)-dependent serine/threonine-protein kinase that plays contrasting roles in cell death and cell survival by functioning as a pro-apoptotic protein during DNA damage-induced apoptosis, but acting as an anti-apoptotic protein during cytokine receptor- initiated cell death, is involved in tumor suppression, is required for oxygen radical production by NADPH oxidase and acts as positive or negative regulator in platelet functional responses. Negatively regulates B cell proliferation and also has an important function in self-antigen induced B cell tolerance induction. Upon DNA damage, activates the promoter of the death- promoting transcription factor BCLAF1/Btf to trigger BCLAF1- mediated p53/TP53 gene transcription and apoptosis. In response to oxidative stress, interact with and activate CHUK/IKKA in the nucleus, causing the phosphorylation of p53/TP53. In the case of ER stress or DNA damage-induced apoptosis, can form a complex with the tyrosine-protein kinase ABL1 which trigger apoptosis independently of p53/TP53. In cytosol can trigger apoptosis by activating MAPK11 or MAPK14, inhibiting AKT1 and decreasing the level of X-linked inhibitor of apoptosis protein (XIAP), whereas in nucleus induces apoptosis via the activation of MAPK8 or MAPK9. Upon ionizing radiation treatment, is required for the activation of the apoptosis regulators BAX and BAK, which trigger the mitochondrial cell death pathway. Can phosphorylate MCL1 and target it for degradation which is sufficient to trigger for BAX activation and apoptosis. Is required for the control of cell cycle progression both at G1/S and G2/M phases. Mediates phorbol 12-myristate 13-acetate (PMA)-induced inhibition of cell cycle progression at G1/S phase by up-regulating the CDK inhibitor CDKN1A/p21 and inhibiting the cyclin CCNA2 promoter activity. In response to UV irradiation can phosphorylate CDK1, which is important for the G2/M DNA damage checkpoint activation. Can protect glioma cells from the apoptosis induced by TNFSF10/TRAIL, probably by inducing increased phosphorylation and subsequent activation of AKT1. Can also act as tumor suppressor upon mitogenic stimulation with PMA or TPA. In N-formyl-methionyl- leucyl-phenylalanine (fMLP)-treated cells, is required for NCF1 (p47-phox) phosphorylation and activation of NADPH oxidase activity, and regulates TNF-elicited superoxide anion production in neutrophils, by direct phosphorylation and activation of NCF1 or indirectly through MAPK1/3 (ERK1/2) signaling pathways. May also play a role in the regulation of NADPH oxidase activity in eosinophil after stimulation with IL5, leukotriene B4 or PMA. In collagen-induced platelet aggregation, acts a negative regulator of filopodia formation and actin polymerization by interacting with and negatively regulating VASP phosphorylation. Downstream of PAR1, PAR4 and CD36/GP4 receptors, regulates differentially platelet dense granule secretion; acts as a positive regulator in PAR-mediated granule secretion, whereas it negatively regulates CD36/GP4-mediated granule release. Phosphorylates MUC1 in the C- terminal and regulates the interaction between MUC1 and beta- catenin. The catalytic subunit phosphorylates 14-3-3 proteins (YWHAB, YWHAZ and YWHAH) in a sphingosine-dependent fashion. {ECO:0000269 PubMed:11976686, ECO:0000269 PubMed:11976687, ECO:0000269 PubMed:18025218, ECO:0000269 PubMed:19917613, ECO:0000269 PubMed:9705322}.
Ptm: Autophosphorylated and/or phosphorylated at Thr-505, within the activation loop; phosphorylation at Thr-505 is not a prerequisite for enzymatic activity. Autophosphorylated at Ser- 299. Upon TNFSF10/TRAIL treatment, phosphorylated at Tyr-155; phosphorylation is required for its translocation to the endoplasmic reticulum and cleavage by caspase-3. Phosphorylated at Tyr-311, Tyr-332 and Tyr-565; phosphorylation of Tyr-311 and Tyr- 565 following thrombin stimulation potentiates its kinase activity. Phosphorylated by protein kinase PDPK1; phosphorylation is inhibited by the apoptotic C-terminal cleavage product of PKN2 (By similarity). {ECO:0000250}.
Ptm: Proteolytically cleaved into a catalytic subunit and a regulatory subunit by caspase-3 during apoptosis which results in kinase activation. {ECO:0000250}.
Similarity: Belongs to the protein kinase superfamily. AGC Ser/Thr protein kinase family. PKC subfamily. {ECO:0000305}.
Similarity: Contains 1 AGC-kinase C-terminal domain. {ECO:0000305}.
Similarity: Contains 1 C2 domain. {ECO:0000305}.
Similarity: Contains 1 protein kinase domain. {ECO:0000255 PROSITE-ProRule:PRU00159}.
Similarity: Contains 2 phorbol-ester/DAG-type zinc fingers. {ECO:0000255 PROSITE-ProRule:PRU00226}.
Subcellular Location: Cytoplasm {ECO:0000250}. Cytoplasm, perinuclear region {ECO:0000250}. Nucleus {ECO:0000250}. Endoplasmic reticulum {ECO:0000250}. Mitochondrion {ECO:0000250}. Membrane {ECO:0000250}; Peripheral membrane protein {ECO:0000250}.
Subunit: Interacts with PDPK1 (via N-terminal region), RAD9A, CDCP1, MUC1 and VASP. {ECO:0000250}.
Tissue Specificity: Isoform 1 is highly expressed in developing pro- and pre-B-cells and moderately in mature T-cells. Isoform 2 is highly expressed in testis and ovary and at a lower level in thymocytes, brain and kidney.
KEGG pathways: Estrogen signaling pathway; Inflammatory mediator regulation of TRP channels
GO function: ATP binding (IEA); enzyme activator activity (IEA); insulin receptor substrate binding (IPI); metal ion binding (IEA); non-membrane spanning protein tyrosine kinase activity (IEA); protein kinase C activity (IDA)
GO process: apoptotic process (IEA); B cell proliferation (IMP); cell cycle (IEA); cellular senescence (IEA); defense response to bacterium (IMP); immunoglobulin mediated immune response (IMP); interleukin-10 production (IMP); interleukin-12 production (IMP); intracellular signal transduction (IEA); negative regulation of actin filament polymerization (IMP); negative regulation of filopodium assembly (IMP); negative regulation of glial cell apoptotic process (ISS); negative regulation of insulin receptor signaling pathway (IMP); negative regulation of MAP kinase activity (IEA); negative regulation of peptidyl-tyrosine phosphorylation (IMP); negative regulation of platelet aggregation (IMP); neutrophil activation (IEA); peptidyl-threonine phosphorylation (IEA); positive regulation of apoptotic signaling pathway (IDA); positive regulation of ceramide biosynthetic process (IEA); positive regulation of glucosylceramide catabolic process (IEA); positive regulation of phospholipid scramblase activity (IEA); positive regulation of protein dephosphorylation (IEA); positive regulation of response to DNA damage stimulus (IEA); positive regulation of sphingomyelin catabolic process (IEA); positive regulation of superoxide anion generation (ISS); termination of signal transduction (IEA)
GO component: cell-cell junction (IDA); cytoplasm (IDA); cytosol (IEA); endoplasmic reticulum (ISS); extracellular vesicular exosome (IEA); mitochondrion (IEA); nuclear matrix (IDA); nucleus (IDA); plasma membrane (IEA)
Domains: AGC-kinase, C-terminal; C2 domain; Diacylglycerol/phorbol-ester binding; Protein kinase C, delta; Protein kinase C, delta/epsilon/eta/theta types; Protein kinase C-like, phorbol ester/diacylglycerol-binding domain; Protein kinase domain; Protein kinase, ATP binding site; Protein kinase, C-terminal; Protein kinase-like domain; Serine/threonine-protein kinase, active site; Serine/threonine/dual specificity protein kinase, catalytic domain